Possible Homo sapiens genes, matched automatically to the figure's text: SOX9, CRK, MAPK14, MAPK1, AIMP2, GRAP2, AHSA1, POLDIP2, MAPK11, MAPK12, MAPK13, IL18, NFKBIA, EPHB2, MAPK3, MAPK8, MAPK9, MAPK10, CASP1, NFE2, PSMC5, SKP2, NFKB1, PTGS2, MTCO2P12, NOS2, ISYNA1

Caption: This model demonstrates that GLA is a promising medication for the treatment of OA by blocking the NF-κB, ERK, and JNK pathways in chondrocytes to reduce inflammatory factor production and maintain extracellular homeostasis
Paper: Glaucocalyxin A delays the progression of OA by inhibiting NF-κB and MAPK signaling pathways. Xin Hong, et al. J Orthop Surg Res. 2024;19(NA). PMC10949665, F6
Pathway figure: Glaucocalyxin A delays the progression of OA by inhibiting NFKB and MAPK signaling pathways
